Cisplatin (part 33 of 34)
Homo sapiens, Comparative Toxicogenomics Database, MeSH D002945

- madecassoside inhibits the reaction [Cisplatin results in increased positive regulation of reactive oxygen species biosynthetic process], in Kidney Tubules, Proximal (PMID 37087747)
- MIR375 inhibits the reaction [tanshinone II A sodium sulfonate inhibits the reaction [Cisplatin results in increased positive regulation of reactive oxygen species biosynthetic process]], in Kidney Tubules, Proximal, Cell Line (PMID 37987512)
- MIR375 promotes the reaction [Cisplatin results in increased positive regulation of reactive oxygen species biosynthetic process], in Kidney Tubules, Proximal, Cell Line (PMID 37987512)
- NFE2L2 protein inhibits the reaction [Cisplatin results in increased positive regulation of reactive oxygen species biosynthetic process], in Pleura, Epithelial Cells, Cell Line, Tumor (PMID 25896339)
- Quercetin inhibits the reaction [Cisplatin results in increased positive regulation of reactive oxygen species biosynthetic process], in Ovary, Cell Line, Tumor (PMID 24999622)
- SLC7A11 protein inhibits the reaction [Cisplatin results in increased positive regulation of reactive oxygen species biosynthetic process], in Kidney Tubules, Proximal, Cell Line (PMID 37987512)
- [sodium bichromate results in decreased response to antineoplastic agent] inhibits the reaction [Cisplatin results in increased positive regulation of reactive oxygen species biosynthetic process], in Bronchi, Epithelial Cells, Cell Line, Transformed (PMID 28624442)
- [sodium bichromate results in decreased response to antineoplastic agent] inhibits the reaction [Cisplatin results in increased positive regulation of reactive oxygen species biosynthetic process], in Bronchi, Epithelial Cells, Neoplastic Stem Cells (PMID 28624442)
- tanshinone II A sodium sulfonate inhibits the reaction [Cisplatin results in increased positive regulation of reactive oxygen species biosynthetic process], in Kidney Tubules, Proximal, Cell Line (PMID 37987512)
- tanshinone II A sodium sulfonate promotes the reaction [Cisplatin results in increased positive regulation of reactive oxygen species biosynthetic process], in Stomach, Cell Line, Tumor (PMID 37987512)
- [prim-O-glucosylcimifugin results in increased positive regulation of response to drug] which results in increased susceptibility to and results in increased activity of Cisplatin, in A549 Cells (PMID 34135758)
- [yu ping feng san results in increased positive regulation of response to drug] which results in increased susceptibility to and results in increased activity of Cisplatin, in A549 Cells (PMID 34135758)
- [Cisplatin co-treated with Paclitaxel] results in increased positive regulation of stem cell population maintenance, in Ovary, Cell Line, Tumor (PMID 20705681)
- [Cisplatin co-treated with Paclitaxel] results in increased positive regulation of stem cell proliferation, in Ovary, Cell Line, Tumor (PMID 20705681)
- Cisplatin affects protein import into nucleus, in Hep G2 Cells (PMID 32918990)
- [Cisplatin affects protein import into nucleus] which results in increased import of RELA protein modified form, in Hep G2 Cells (PMID 32918990)
- [Cisplatin affects the localization of BIK protein] which results in decreased protein import into nucleus, in Breast, Cell Line, Tumor (PMID 26059411)
- [Cisplatin affects the localization of BIK protein] which results in increased protein import into nucleus, in MCF-7 Cells (PMID 26059411)
- kang-lai-te inhibits the reaction [[Cisplatin affects protein import into nucleus] which results in increased import of RELA protein modified form], in Hep G2 Cells (PMID 32918990)
- acetyl-11-ketoboswellic acid inhibits the reaction [Cisplatin results in increased protein lipidation], in A549 Cells (PMID 32562082)
- ATG5 protein affects the reaction [Cisplatin results in increased protein lipidation], in Hep G2 Cells (PMID 30550853)
- CDKN1A protein affects the reaction [acetyl-11-ketoboswellic acid inhibits the reaction [Cisplatin results in increased protein lipidation]], in A549 Cells (PMID 32562082)
- Chloroquine promotes the reaction [[Cisplatin co-treated with Gefitinib] results in increased protein lipidation], in Lung, Cell Line, Tumor (PMID 25979647)
- Chloroquine promotes the reaction [Cisplatin results in increased protein lipidation], in Lung, Cell Line, Tumor (PMID 25979647)
- Chloroquine promotes the reaction [Cisplatin results in increased protein lipidation], in Hep G2 Cells (PMID 30550853)
- [Cisplatin co-treated with Gefitinib] results in increased protein lipidation, in Lung, Cell Line, Tumor (PMID 25979647)
- Cisplatin results in increased protein lipidation, in Lung, Cell Line, Tumor (PMID 25979647)
- Cisplatin results in increased protein lipidation, in Hep G2 Cells (PMID 30550853)
- Cisplatin results in increased protein lipidation, in A549 Cells (PMID 32562082)
- 4-acetylantroquinonol B promotes the reaction [Cisplatin results in increased protein lipidation involved in autophagosome assembly], in Ovary, Epithelial Cells, Cell Line, Tumor (PMID 28408137)
- Chloroquine inhibits the reaction [Cisplatin results in increased protein lipidation involved in autophagosome assembly], in Stomach, Cell Line, Tumor, Heterografts (PMID 25987058)
- Cisplatin results in increased protein lipidation involved in autophagosome assembly, in Ovary, Epithelial Cells, Cell Line, Tumor (PMID 28408137)
- Cisplatin results in increased protein lipidation involved in autophagosome assembly, in Intestine, Large, Cell Line, Tumor (PMID 31563593)
- Cisplatin results in increased protein lipidation involved in autophagosome assembly, in Stomach, Cell Line, Tumor, Heterografts (PMID 25987058)
- [[Cisplatin co-treated with CEP 8983] results in decreased activity of PARP1 protein] which results in decreased protein poly-ADP-ribosylation, in A549 Cells (PMID 23410825)
- [Cisplatin co-treated with CEP 8983] results in decreased protein poly-ADP-ribosylation, in A549 Cells (PMID 23410825)
- [[Cisplatin co-treated with N-(oxo-5,6-dihydrophenanthridin-2-yl)-N,N-dimethylacetamide hydrochloride] results in decreased activity of PARP1 protein] which results in decreased protein poly-ADP-ribosylation, in A549 Cells (PMID 23410825)
- [Cisplatin co-treated with N-(oxo-5,6-dihydrophenanthridin-2-yl)-N,N-dimethylacetamide hydrochloride] results in decreased protein poly-ADP-ribosylation, in A549 Cells (PMID 23410825)
- [Cisplatin results in increased activity of PARP1 protein] which results in increased protein poly-ADP-ribosylation, in HT29 Cells (PMID 18468580)
- Cisplatin results in increased protein poly-ADP-ribosylation, in HT29 Cells (PMID 18468580)
- N-(oxo-5,6-dihydrophenanthridin-2-yl)-N,N-dimethylacetamide hydrochloride inhibits the reaction [[Cisplatin results in increased activity of PARP1 protein] which results in increased protein poly-ADP-ribosylation], in HT29 Cells (PMID 18468580)
- N-(oxo-5,6-dihydrophenanthridin-2-yl)-N,N-dimethylacetamide hydrochloride inhibits the reaction [Cisplatin results in increased protein poly-ADP-ribosylation], in HT29 Cells (PMID 18468580)
- calpeptin inhibits the reaction [Cisplatin results in decreased pyroptosis], in Esophagus, Cell Line, Tumor (PMID 35525317)
- CAPN1 protein affects the reaction [Cisplatin results in decreased pyroptosis], in Esophagus, Cell Line, Tumor (PMID 35525317)
- CAPN2 protein affects the reaction [Cisplatin results in decreased pyroptosis], in Esophagus, Cell Line, Tumor (PMID 35525317)
- Cisplatin results in increased pyroptosis, in A549 Cells (PMID 31518571)
- Cisplatin results in increased pyroptosis, in Esophagus, Cell Line, Tumor (PMID 35525317)
- PD 150606 inhibits the reaction [Cisplatin results in decreased pyroptosis], in Esophagus, Cell Line, Tumor (PMID 35525317)
- Acetylcysteine inhibits the reaction [Cisplatin results in increased reactive oxygen species biosynthetic process], in Hep G2 Cells (PMID 30550853)
- Acetylcysteine inhibits the reaction [eprenetapopt promotes the reaction [[Cisplatin co-treated with Oxygen deficiency] results in increased reactive oxygen species biosynthetic process]], in Lung, Cell Line, Tumor (PMID 29690507)
- Acetylcysteine inhibits the reaction [[Oxygen deficiency co-treated with Cisplatin] results in increased reactive oxygen species biosynthetic process], in Lung, Cell Line, Tumor (PMID 29690507)
- astilbin inhibits the reaction [Cisplatin results in increased reactive oxygen species biosynthetic process], in HEK293 Cells (PMID 29471006)
- ceric oxide inhibits the reaction [Cisplatin results in increased reactive oxygen species biosynthetic process], in A549 Cells (PMID 29879412)
- ceric oxide inhibits the reaction [Cisplatin results in increased reactive oxygen species biosynthetic process], in Caco-2 Cells (PMID 29879412)
- ceric oxide inhibits the reaction [Cisplatin results in increased reactive oxygen species biosynthetic process], in HeLa Cells (PMID 29879412)
- ceric oxide inhibits the reaction [Cisplatin results in increased reactive oxygen species biosynthetic process], in Liver, Cell Line, Tumor (PMID 29879412)
- Cisplatin results in increased reactive oxygen species biosynthetic process, in Hep G2 Cells (PMID 24799992, 29890265, 30550853)
- Cisplatin results in increased reactive oxygen species biosynthetic process, in HEK293 Cells (PMID 29471006)
- Cisplatin results in increased reactive oxygen species biosynthetic process, in A549 Cells (PMID 29879412)
- Cisplatin results in increased reactive oxygen species biosynthetic process, in Caco-2 Cells (PMID 29879412)
- Cisplatin results in increased reactive oxygen species biosynthetic process, in HCT116 Cells (PMID 29879412)
- Cisplatin results in increased reactive oxygen species biosynthetic process, in HeLa Cells (PMID 29879412)
- Cisplatin results in increased reactive oxygen species biosynthetic process, in Liver, Cell Line, Tumor (PMID 29879412)
- Cisplatin results in increased reactive oxygen species biosynthetic process, in Kidney Tubules, Cell Line (PMID 30452898)
- Cisplatin results in increased reactive oxygen species biosynthetic process, in Kidney Tubules, Proximal, Epithelial Cells, Cell Line (PMID 31153982)
- eprenetapopt promotes the reaction [[Cisplatin co-treated with Oxygen deficiency] results in increased reactive oxygen species biosynthetic process], in Lung, Cell Line, Tumor (PMID 29690507)
- hesperetin inhibits the reaction [Cisplatin results in increased reactive oxygen species biosynthetic process], in Kidney Tubules, Proximal, Epithelial Cells, Cell Line (PMID 31153982)
- Melatonin inhibits the reaction [Cisplatin results in increased reactive oxygen species biosynthetic process], in Hep G2 Cells (PMID 24799992)
- Omeprazole inhibits the reaction [Cisplatin results in increased reactive oxygen species biosynthetic process], in Kidney Tubules, Cell Line (PMID 30452898)
- [Oxygen deficiency co-treated with Cisplatin] results in increased reactive oxygen species biosynthetic process, in Lung, Cell Line, Tumor (PMID 29690507)
- 2-aminoethyl diphenylborinate inhibits the reaction [Eicosapentaenoic Acid promotes the reaction [[Cisplatin affects reactive oxygen species metabolic process] which results in increased abundance of Reactive Oxygen Species]], in Brain, Cell Line, Tumor, Cytoplasm (PMID 35395232)
- 2-aminoethyl diphenylborinate inhibits the reaction [Eicosapentaenoic Acid promotes the reaction [[Cisplatin affects reactive oxygen species metabolic process] which results in increased abundance of Reactive Oxygen Species]], in Brain, Cell Line, Tumor, Mitochondria (PMID 35395232)
- 4-amylcinnamoylanthranilic acid inhibits the reaction [Eicosapentaenoic Acid promotes the reaction [[Cisplatin affects reactive oxygen species metabolic process] which results in increased abundance of Reactive Oxygen Species]], in Brain, Cell Line, Tumor, Cytoplasm (PMID 35395232)
- Acetylcysteine inhibits the reaction [[Cisplatin affects reactive oxygen species metabolic process] which results in increased abundance of Reactive Oxygen Species], in Mesangial Cells, Cells, Cultured, Intracellular Space (PMID 29962303)
- Acetylcysteine inhibits the reaction [isoliensinine promotes the reaction [[Cisplatin affects reactive oxygen species metabolic process] which results in increased abundance of Reactive Oxygen Species]], in Intestine, Large, Cell Line, Tumor, Intracellular Space (PMID 31255669)
- Acetylcysteine inhibits the reaction [neferine promotes the reaction [[Cisplatin affects reactive oxygen species metabolic process] which results in increased abundance of Reactive Oxygen Species]], in Intestine, Large, Cell Line, Tumor, Intracellular Space (PMID 31255669)
- [Arsenic Trioxide co-treated with Cisplatin] affects reactive oxygen species metabolic process, in Liver, Cell Line, Tumor (PMID 33634982)
- [[Arsenic Trioxide co-treated with Cisplatin] affects reactive oxygen species metabolic process] which results in increased abundance of Reactive Oxygen Species, in Liver, Cell Line, Tumor (PMID 33634982)
- Carbidopa inhibits the reaction [[Cisplatin affects reactive oxygen species metabolic process] which results in increased abundance of Reactive Oxygen Species], in Kidney Tubules, Proximal, Cell Line, Intracellular Space (PMID 34560070)
- Carbidopa inhibits the reaction [[Cisplatin affects reactive oxygen species metabolic process] which results in increased abundance of Reactive Oxygen Species], in Kidney Tubules, Proximal, Cell Line, Mitochondria (PMID 34560070)
- Cisplatin affects reactive oxygen species metabolic process, in Mesangial Cells, Cells, Cultured, Intracellular Space (PMID 29962303)
- Cisplatin affects reactive oxygen species metabolic process, in Kidney Tubules, Proximal, Cell Line, Intracellular Space (PMID 34560070)
- Cisplatin affects reactive oxygen species metabolic process, in Kidney Tubules, Proximal, Cell Line, Mitochondria (PMID 34560070)
- Cisplatin affects reactive oxygen species metabolic process, in Brain, Cell Line, Tumor, Cytoplasm (PMID 35395232)
- Cisplatin affects reactive oxygen species metabolic process, in Brain, Cell Line, Tumor, Mitochondria (PMID 35395232)
- Cisplatin affects reactive oxygen species metabolic process, in A549 Cells (PMID 36460226, 37956922)
- Cisplatin affects reactive oxygen species metabolic process, in HT29 Cells (PMID 36460226)
- Cisplatin affects reactive oxygen species metabolic process, in Intestine, Large, Cell Line, Tumor, Intracellular Space (PMID 31255669)
- Cisplatin affects reactive oxygen species metabolic process, in Chondrocytes, Cell Line, Transformed (PMID 37497868)
- [Cisplatin affects reactive oxygen species metabolic process] which results in increased abundance of Reactive Oxygen Species, in Mesangial Cells, Cells, Cultured, Intracellular Space (PMID 29962303)
- [Cisplatin affects reactive oxygen species metabolic process] which results in increased abundance of Reactive Oxygen Species, in Kidney Tubules, Proximal, Cell Line, Intracellular Space (PMID 34560070)
- [Cisplatin affects reactive oxygen species metabolic process] which results in increased abundance of Reactive Oxygen Species, in Kidney Tubules, Proximal, Cell Line, Mitochondria (PMID 34560070, 38462020)
- [Cisplatin affects reactive oxygen species metabolic process] which results in increased abundance of Reactive Oxygen Species, in Brain, Cell Line, Tumor, Cytoplasm (PMID 35395232)
- [Cisplatin affects reactive oxygen species metabolic process] which results in increased abundance of Reactive Oxygen Species, in Brain, Cell Line, Tumor, Mitochondria (PMID 35395232)
- [Cisplatin affects reactive oxygen species metabolic process] which results in increased abundance of Reactive Oxygen Species, in A549 Cells (PMID 36460226)
- [Cisplatin affects reactive oxygen species metabolic process] which results in increased abundance of Reactive Oxygen Species, in HT29 Cells (PMID 36460226)
- [Cisplatin affects reactive oxygen species metabolic process] which results in increased abundance of Reactive Oxygen Species, in Intestine, Large, Cell Line, Tumor, Intracellular Space (PMID 31255669)
- [Cisplatin affects reactive oxygen species metabolic process] which results in increased abundance of Reactive Oxygen Species, in Chondrocytes, Cell Line, Transformed (PMID 37497868)
- [Cisplatin affects reactive oxygen species metabolic process] which results in increased abundance of Reactive Oxygen Species, in A549 Cells, Intracellular Space (PMID 37956922)
- [Cisplatin affects reactive oxygen species metabolic process] which results in increased abundance of Reactive Oxygen Species, in Granulosa Cells, Cell Line, Tumor (PMID 38056807)
- [Cisplatin co-treated with Berberine] affects reactive oxygen species metabolic process, in Lung, Cell Line, Tumor, Intracellular Space (PMID 36070022)
- [[Cisplatin co-treated with Berberine] affects reactive oxygen species metabolic process] which results in increased abundance of Reactive Oxygen Species, in Lung, Cell Line, Tumor, Intracellular Space (PMID 36070022)
- Cisplatin results in increased reactive oxygen species metabolic process, in Colon, Cell Line, Tumor (PMID 39053794)
- [Cisplatin results in increased reactive oxygen species metabolic process] which results in increased abundance of Reactive Oxygen Species, in Colon, Cell Line, Tumor (PMID 39053794)
- Clorgyline inhibits the reaction [[Cisplatin affects reactive oxygen species metabolic process] which results in increased abundance of Reactive Oxygen Species], in Kidney Tubules, Proximal, Cell Line, Intracellular Space (PMID 34560070)
- Clorgyline inhibits the reaction [[Cisplatin affects reactive oxygen species metabolic process] which results in increased abundance of Reactive Oxygen Species], in Kidney Tubules, Proximal, Cell Line, Mitochondria (PMID 34560070)
- Deferoxamine inhibits the reaction [[Cisplatin affects reactive oxygen species metabolic process] which results in increased abundance of Reactive Oxygen Species], in Granulosa Cells, Cell Line, Tumor (PMID 38056807)
- Eicosapentaenoic Acid promotes the reaction [[Cisplatin affects reactive oxygen species metabolic process] which results in increased abundance of Reactive Oxygen Species], in Brain, Cell Line, Tumor, Cytoplasm (PMID 35395232)
- Eicosapentaenoic Acid promotes the reaction [[Cisplatin affects reactive oxygen species metabolic process] which results in increased abundance of Reactive Oxygen Species], in Brain, Cell Line, Tumor, Mitochondria (PMID 35395232)
- ferrostatin-1 inhibits the reaction [[Cisplatin affects reactive oxygen species metabolic process] which results in increased abundance of Reactive Oxygen Species], in Granulosa Cells, Cell Line, Tumor (PMID 38056807)
- ferrostatin-1 inhibits the reaction [[[Ropivacaine co-treated with Cisplatin] results in increased reactive oxygen species metabolic process] which results in increased abundance of Reactive Oxygen Species], in Colon, Cell Line, Tumor (PMID 39053794)
- ferrostatin-1 inhibits the reaction [[[Ropivacaine results in increased susceptibility to Cisplatin] which results in increased reactive oxygen species metabolic process] which results in increased abundance of Reactive Oxygen Species], in Colon, Cell Line, Tumor (PMID 39053794)
- isoliensinine promotes the reaction [[Cisplatin affects reactive oxygen species metabolic process] which results in increased abundance of Reactive Oxygen Species], in Intestine, Large, Cell Line, Tumor, Intracellular Space (PMID 31255669)
- liproxstatin-1 inhibits the reaction [[[Ropivacaine co-treated with Cisplatin] results in increased reactive oxygen species metabolic process] which results in increased abundance of Reactive Oxygen Species], in Colon, Cell Line, Tumor (PMID 39053794)
- liproxstatin-1 inhibits the reaction [[[Ropivacaine results in increased susceptibility to Cisplatin] which results in increased reactive oxygen species metabolic process] which results in increased abundance of Reactive Oxygen Species], in Colon, Cell Line, Tumor (PMID 39053794)
- neferine promotes the reaction [[Cisplatin affects reactive oxygen species metabolic process] which results in increased abundance of Reactive Oxygen Species], in Intestine, Large, Cell Line, Tumor, Intracellular Space (PMID 31255669)
- NFE2L2 protein affects the reaction [SRT1720 inhibits the reaction [[Cisplatin affects reactive oxygen species metabolic process] which results in increased abundance of Reactive Oxygen Species]], in Chondrocytes, Cell Line, Transformed (PMID 37497868)
- PPARGC1A protein affects the reaction [SRT1720 inhibits the reaction [[Cisplatin affects reactive oxygen species metabolic process] which results in increased abundance of Reactive Oxygen Species]], in Chondrocytes, Cell Line, Transformed (PMID 37497868)
- [Ropivacaine co-treated with Cisplatin] results in increased reactive oxygen species metabolic process, in Colon, Cell Line, Tumor (PMID 39053794)
- [[Ropivacaine co-treated with Cisplatin] results in increased reactive oxygen species metabolic process] which results in increased abundance of Reactive Oxygen Species, in Colon, Cell Line, Tumor (PMID 39053794)
- Ropivacaine promotes the reaction [[Cisplatin results in increased reactive oxygen species metabolic process] which results in increased abundance of Reactive Oxygen Species], in Colon, Cell Line, Tumor (PMID 39053794)
- [Ropivacaine results in increased susceptibility to Cisplatin] which results in increased reactive oxygen species metabolic process, in Colon, Cell Line, Tumor (PMID 39053794)
- [[Ropivacaine results in increased susceptibility to Cisplatin] which results in increased reactive oxygen species metabolic process] which results in increased abundance of Reactive Oxygen Species, in Colon, Cell Line, Tumor (PMID 39053794)
- Rosiglitazone inhibits the reaction [[Cisplatin affects reactive oxygen species metabolic process] which results in increased abundance of Reactive Oxygen Species], in Granulosa Cells, Cell Line, Tumor (PMID 38056807)
- Rutin inhibits the reaction [[Cisplatin affects reactive oxygen species metabolic process] which results in increased abundance of Reactive Oxygen Species], in Mesangial Cells, Cells, Cultured, Intracellular Space (PMID 29962303)
- [sarpogrelate co-treated with Carbidopa] inhibits the reaction [[Cisplatin affects reactive oxygen species metabolic process] which results in increased abundance of Reactive Oxygen Species], in Kidney Tubules, Proximal, Cell Line, Intracellular Space (PMID 34560070)
- [sarpogrelate co-treated with Carbidopa] inhibits the reaction [[Cisplatin affects reactive oxygen species metabolic process] which results in increased abundance of Reactive Oxygen Species], in Kidney Tubules, Proximal, Cell Line, Mitochondria (PMID 34560070)
- sarpogrelate inhibits the reaction [[Cisplatin affects reactive oxygen species metabolic process] which results in increased abundance of Reactive Oxygen Species], in Kidney Tubules, Proximal, Cell Line, Intracellular Space (PMID 34560070)
- sarpogrelate inhibits the reaction [[Cisplatin affects reactive oxygen species metabolic process] which results in increased abundance of Reactive Oxygen Species], in Kidney Tubules, Proximal, Cell Line, Mitochondria (PMID 34560070)
- SRT1720 inhibits the reaction [[Cisplatin affects reactive oxygen species metabolic process] which results in increased abundance of Reactive Oxygen Species], in Chondrocytes, Cell Line, Transformed (PMID 37497868)
- Cisplatin affects regulation of apoptotic process, in A549 Cells, Lung, Cell Line, Tumor (PMID 39179137)
- [Cisplatin co-treated with cordycepin] affects regulation of cell cycle, in Lung, Cell Line, Tumor, A549 Cells (PMID 33520990)
- Cisplatin affects regulation of cell cycle G1/S phase transition, in MCF-7 Cells (PMID 28323900)
- 2-aminoethyl diphenylborinate inhibits the reaction [Eicosapentaenoic Acid promotes the reaction [Cisplatin affects regulation of mitochondrial membrane potential]], in Brain, Cell Line, Tumor, Mitochondria (PMID 35395232)
- 4-amylcinnamoylanthranilic acid inhibits the reaction [Eicosapentaenoic Acid promotes the reaction [Cisplatin affects regulation of mitochondrial membrane potential]], in Brain, Cell Line, Tumor, Mitochondria (PMID 35395232)
- Acetylcysteine inhibits the reaction [[Arsenic Trioxide co-treated with Cisplatin] affects regulation of mitochondrial membrane potential], in Blood, Cell Line, Tumor (PMID 29944906)
- Acetylcysteine inhibits the reaction [[Arsenic Trioxide co-treated with Cisplatin] affects regulation of mitochondrial membrane potential], in K562 Cells (PMID 29944906)
- Acetylcysteine inhibits the reaction [[Cisplatin co-treated with FASLG protein] results in decreased regulation of mitochondrial membrane potential], in Epithelium, Cell Line, Tumor (PMID 17574045)
- [Arsenic Trioxide co-treated with Cisplatin] affects regulation of mitochondrial membrane potential, in Blood, Cell Line, Tumor (PMID 29944906)
- [Arsenic Trioxide co-treated with Cisplatin] affects regulation of mitochondrial membrane potential, in K562 Cells (PMID 29944906)
- Cisplatin affects regulation of mitochondrial membrane potential, in Ovary, Cell Line, Tumor (PMID 24994473, 26721606)
- Cisplatin affects regulation of mitochondrial membrane potential, in Kidney Tubules, Cell Line (PMID 30452898)
- Cisplatin affects regulation of mitochondrial membrane potential, in Hep G2 Cells (PMID 29890265)
- Cisplatin affects regulation of mitochondrial membrane potential, in Liver, Cell Line, Tumor (PMID 29549912)
- Cisplatin affects regulation of mitochondrial membrane potential, in Kidney Tubules, Cell Line, Mitochondria (PMID 34423507)
- Cisplatin affects regulation of mitochondrial membrane potential, in Brain, Cell Line, Tumor, Mitochondria (PMID 35395232)
- Cisplatin affects regulation of mitochondrial membrane potential, in Intestine, Large, Cell Line, Tumor, Mitochondria (PMID 31255669)
- Cisplatin affects regulation of mitochondrial membrane potential, in Chondrocytes, Cell Line, Transformed, Mitochondria (PMID 37497868)
- Cisplatin affects regulation of mitochondrial membrane potential, in Colon, Cell Line, Tumor, Mitochondria (PMID 39053794)
- [Cisplatin co-treated with Etoposide] results in decreased regulation of mitochondrial membrane potential, in Lung, Cell Line, Tumor (PMID 18676776)
- [Cisplatin co-treated with FASLG protein] results in decreased regulation of mitochondrial membrane potential, in Epithelium, Cell Line, Tumor (PMID 17574045)
- Eicosapentaenoic Acid promotes the reaction [Cisplatin affects regulation of mitochondrial membrane potential], in Brain, Cell Line, Tumor, Mitochondria (PMID 35395232)
- GCLC protein inhibits the reaction [Cisplatin results in decreased regulation of mitochondrial membrane potential], in Liver, Cell Line, Tumor (PMID 29549912)
- ginsenoside Rg3 inhibits the reaction [Cisplatin affects regulation of mitochondrial membrane potential], in Kidney Tubules, Cell Line, Mitochondria (PMID 34423507)
- hypericin inhibits the reaction [Cisplatin affects regulation of mitochondrial membrane potential], in Ovary, Cell Line, Tumor (PMID 24994473)
- isoliensinine promotes the reaction [Cisplatin affects regulation of mitochondrial membrane potential], in Intestine, Large, Cell Line, Tumor, Mitochondria (PMID 31255669)
- neferine promotes the reaction [Cisplatin affects regulation of mitochondrial membrane potential], in Intestine, Large, Cell Line, Tumor, Mitochondria (PMID 31255669)
- Nicotine inhibits the reaction [[Cisplatin co-treated with Etoposide] results in decreased regulation of mitochondrial membrane potential], in Lung, Cell Line, Tumor (PMID 18676776)
- Omeprazole inhibits the reaction [Cisplatin affects regulation of mitochondrial membrane potential], in Kidney Tubules, Cell Line (PMID 30452898)
- PPARGC1A protein affects the reaction [SRT1720 inhibits the reaction [Cisplatin affects regulation of mitochondrial membrane potential]], in Chondrocytes, Cell Line, Transformed, Mitochondria (PMID 37497868)
- [Proadifen co-treated with Cisplatin] affects regulation of mitochondrial membrane potential, in Ovary, Cell Line, Tumor (PMID 26721606)
- SRT1720 inhibits the reaction [Cisplatin affects regulation of mitochondrial membrane potential], in Chondrocytes, Cell Line, Transformed, Mitochondria (PMID 37497868)
- [pitavastatin co-treated with Cisplatin] results in increased regulation of mitotic cell cycle phase transition, in HeLa Cells (PMID 38053498)
- Acetylcysteine inhibits the reaction [[S100A11 mutant form results in increased susceptibility to Cisplatin] which results in increased release of cytochrome c from mitochondria], in Lung, Cell Line, Tumor (PMID 25940438)
- astilbin inhibits the reaction [Cisplatin results in decreased release of cytochrome c from mitochondria], in HEK293 Cells (PMID 29471006)
- [Cisplatin co-treated with Quercetin] results in increased release of cytochrome c from mitochondria, in Cell Line, Tumor (PMID 16082193)
- Cisplatin promotes the reaction [S100A11 mutant form results in increased release of cytochrome c from mitochondria], in Lung, Cell Line, Tumor (PMID 25940438)
- Cisplatin results in decreased release of cytochrome c from mitochondria, in HEK293 Cells (PMID 29471006)
- Cisplatin results in increased release of cytochrome c from mitochondria, in Cell Line, Tumor (PMID 16082193)
- [S100A11 mutant form results in increased susceptibility to Cisplatin] which results in increased release of cytochrome c from mitochondria, in Lung, Cell Line, Tumor (PMID 25940438)
- [4-acetylantroquinonol B results in increased response to antineoplastic agent] which results in increased susceptibility to Cisplatin, in Ovary, Epithelial Cells, Cell Line, Tumor (PMID 28408137)
- [caffeic acid results in increased response to antineoplastic agent] which results in increased susceptibility to Cisplatin, in Cervix Uteri, Epithelial Cells, Cell Line, Tumor (PMID 28576465)
